Arid1b (MGI:MGI:1926129)
GO-CAM causal activity model. Organism: Mus musculus.

Annotated activities:
- Arid1b acts causally upstream of or within dendritic spine development [PMID 26937011]
- Arid1b acts causally upstream of or within neuron-neuron synaptic transmission [PMID 26937011]
- Arid1b acts causally upstream of or within chromatin remodeling [PMID 23785148]
- Arid1b acts causally upstream of or within dendritic cell dendrite assembly (occurs in hippocampal pyramidal neuron) [PMID 26937011]
Other statements:
- Arid1b (located in nucleus) [PMID 26937011]
- Arid1b (part of SWI/SNF superfamily-type complex (part of heart)) [PMID 24335282]
- Arid1b (part of nBAF complex) [PMID 23785148]